CellML model, repository ModelEngineering/ExplorerSB: A pharmacokinetic model to predict the PK interaction of L-dopa and benserazide in rats

Publication: PMID 11587490

This CellML model runs in PCenv, COR and OpenCell to recreate the published results (Figure 6). This model is simulates the administration of L-dopa only, without benserazide added. This model was created using the paper equations supplemented by suggestions made by Dr. Holford, as the original code was not available.
PURPOSE: To study the PK interaction of L-dopa/benserazide in rats. METHODS: Male rats received a single oral dose of 80 mg/kg L-dopa or 20 mg/kg benserazide or 80/20 mg/kg L-dopa/benserazide. Based on plasma concentrations the kinetics of L-dopa, 3-O-methyldopa (3-OMD), benserazide, and its metabolite Ro 04-5127 were characterized by noncompartmental analysis and a compartmental model where total L-dopa clearance was the sum of the clearances mediated by amino-acid-decarboxylase (AADC), catechol-O-methyltransferase and other enzymes. In the model Ro 04-5127 inhibited competitively the L-dopa clearance by AADC. RESULTS: The coadministration of L-dopa/benserazide resulted in a major increase in systemic exposure to L-dopa and 3-OMD and a decrease in L-dopa clearance. The compartmental model allowed an adequate description of the observed L-dopa and 3-OMD concentrations in the absence and presence of benserazide. It had an advantage over noncompartmental analysis because it could describe the temporal change of inhibition and recovery of AADC. CONCLUSIONS: Our study is the first investigation where the kinetics of benserazide and Ro 04-5127 have been described by a compartmental model. The L-dopa/benserazide model allowed a mechanism-based view of the L-dopa/benserazide interaction and supports the hypothesis that Ro 04-5127 is the primary active metabolite of benserazide.
The original paper reference is cited below:
A pharmacokinetic model to predict the PK interaction of L-dopa and benserazide in rats, Susan Grange, Nicholas H. G. Holford, Theodor W. Guentert, 2001, Pharm Res., volume 18, 1174-1184. PubMed ID: 11587490

Component gastrointestinal_compartment_L_dopa
  values: A_dopa_b = 101 umole, ka_b_dopa = 2.11 per hour, Q = 0.828 liter per hour, f_H = 0.13
  F_H = 1 - CL_H / Q
  F_G = 0.244
  CL_H = f_H * CL_dopa_0
  F_b_dopa = F_H * F_G
  d(A_dopa_b)/dtime = (-ka_b_dopa) * A_dopa_b
Component body_compartment_L_dopa
  values: C_dopa_b = 0 uM, V_dopa = 0.496 liter
  d(C_dopa_b)/dtime = 1 / V_dopa * (ka_b_dopa * A_dopa_b * F_b_dopa - CL_dopa * C_dopa_b)
Component body_compartment_3_OMD
  values: C_OMD_b = 0 uM, CL_OMD_b = 0.012 liter per hour, V_OMD_b = 0.196 liter
  d(C_OMD_b)/dtime = 1 / V_OMD_b * (CL_COMT * C_dopa_b - CL_OMD_b * C_OMD_b)
Component L_dopa_clearance
  values: CL_dopa_0 = 0.823 liter per hour, ki = 0.00246 uM
  CL_dopa = CL_AADC + CL_COMT + CL_REST
  CL_AADC = CL_AADC0 / (1 + C1_M / ki)
  CL_AADC0 = CL_dopa_0 * 0.69
  CL_COMT = CL_dopa_0 * 0.1
  CL_REST = CL_dopa_0 * 0.21
Component gastrointestinal_compartment_benserazide
  values: A_bens = 19.51 umole, ka_Bens = 0.94 per hour, F_Bens = 0.022
  d(A_bens)/dtime = (-ka_Bens) * A_bens
Component central_compartment_benserazide
  values: C_bens_central = 0 uM, V1_B = 0.202 liter, CLd_B = 0.072 liter per hour
  d(C_bens_central)/dtime = 1 / V1_B * (ka_Bens * A_bens * F_Bens - CL_bens_total * C_bens_central + CLd_B * (C_bens_peripheral - C_bens_central))
Component peripheral_compartment_benserazide
  values: C_bens_peripheral = 0 uM, V2_B = 0.127 liter
  d(C_bens_peripheral)/dtime = 1 / V2_B * CLd_B * (C_bens_central - C_bens_peripheral)
Component benserazide_clearance
  values: CL_B = 1.67 liter per hour, fm = 0.15
  CL_bens_total = CL_B / (1 - fm)
  CL_Ro = CL_bens_total * fm
Component gastrointestinal_compartment_Ro
  values: A_Ro = 1.3658 umole, ka_M = 2.47 per hour, F_Ro = 1
  d(A_Ro)/dtime = (-ka_M) * A_Ro
Component central_compartment_Ro
  values: C_Ro_central = 0 uM, V1_M = 0.0691 liter, CLd_M = 1.06 liter per hour, CL_M = 4.29 liter per hour
  d(C_Ro_central)/dtime = 1 / V1_M * (ka_M * A_Ro * F_Ro - CL_M * C_Ro_central + CL_Ro * C_bens_central + CLd_M * (C_Ro_peripheral - C_Ro_central))
Component peripheral_compartment_Ro
  values: C_Ro_peripheral = 0 uM, V2_M = 3.2 liter
  d(C_Ro_peripheral)/dtime = 1 / V2_M * CLd_M * (C_Ro_central - C_Ro_peripheral)